Source: MetaCyc pathway diagram

Processes:
1. GGPP => (+)-copalyl diphosphate
   catalysed by: copalyl diphosphate synthase; abietadiene synthase; levopimaradiene/abietadiene synthase; chloroplastic isopimara-7,15-diene synthase [plastid]; (13E)-labda-7,13-dien-15-ol synthase [multifunctional]; multiradiene synthase / ent-copalyl diphosphate synthase
2. (+)-copalyl diphosphate => diphosphate + abieta-7,13-diene
   catalysed by: levopimaradiene/abietadiene synthase; abietadiene synthase
3. A + abieta-7,13-diene => A(H2) + abietatriene
4. H+ + NADPH + O2 + abietatriene => dehydroabietadienol + H2O + NADP+
5. dehydroabietadienol + H+ + O2 + NADPH => dehydroabietadiene-diol + NADP+ + H2O
   catalysed by: PtAO
6. dehydroabietadiene-diol => H2O + dehydroabietadienal
7. O2 + NADPH + dehydroabietadienal => dehydroabietate + NADP+ + H2O
   catalysed by: PtAO
8. (+)-copalyl diphosphate => diphosphate + (+)-isopimara-7,15-diene
   catalysed by: chloroplastic isopimara-7,15-diene synthase [plastid]
9. O2 + NADPH + (+)-isopimara-7,15-diene + H+ => NADP+ + H2O + isopimaradienol
10. H+ + NADPH + O2 + isopimaradienol => H2O + NADP+ + isopimaradiene-diol
   catalysed by: PtAO
11. isopimaradiene-diol => isopimaradienal + H2O
12. isopimaradienal + NADPH + O2 => isopimarate + NADP+ + H2O
   catalysed by: PtAO
13. NADPH + O2 + H+ + abieta-7,13-diene => abieta-7,13-dien-18-ol + H2O + NADP+
   catalysed by: abietadiene hydroxylase (inhibited by CO, ancymidol, metyrapone)
14. O2 + NADPH + H+ + abieta-7,13-dien-18-ol => H2O + NADP+ + abieta-7,13-dien-18,18-diol
   catalysed by: PtAO
15. abieta-7,13-dien-18,18-diol => abieta-7,13-diene-18-al + H2O
16. O2 + NADPH + abieta-7,13-diene-18-al => NADP+ + abieta-7,13-diene-18-oate + H2O
   catalysed by: PtAO
17. H2O + abieta-7,13-diene-18-al + NAD+ => abieta-7,13-diene-18-oate + 2 H+ + NADH
   catalysed by: abietadienal dehydrogenase
18. (+)-copalyl diphosphate => palustradiene + diphosphate
   catalysed by: levopimaradiene/abietadiene synthase
19. NADPH + O2 + H+ + palustradiene => H2O + palustradienol + NADP+
20. H+ + NADPH + O2 + palustradienol => H2O + palustradiene-diol + NADP+
21. palustradiene-diol => H2O + palustradienal
22. NADPH + O2 + palustradienal => NADP+ + palustric acid + H2O
23. (+)-copalyl diphosphate => diphosphate + levopimaradiene
   catalysed by: levopimaradiene/abietadiene synthase
24. levopimaradiene + NADPH + O2 + H+ => H2O + NADP+ + levopimaradienol
25. NADPH + O2 + levopimaradienol + H+ => levopiramadiene-diol + H2O + NADP+
   catalysed by: PtAO
26. levopiramadiene-diol => levopimaradienal + H2O
27. levopimaradienal + O2 + NADPH => levopimaric acid + H2O + NADP+
28. (+)-copalyl diphosphate => diphosphate + neoabietadiene
   catalysed by: levopimaradiene/abietadiene synthase
29. H+ + neoabietadiene + NADPH + O2 => neoabietadienol + H2O + NADP+
30. O2 + NADPH + neoabietadienol + H+ => neoabietadiene-diol + NADP+ + H2O
31. neoabietadiene-diol => neoabietadienal + H2O
32. neoabietadienal + NADPH + O2 => neoabietic acid + NADP+ + H2O

This is the pathway superpathway of diterpene resin acids biosynthesis

Identifier: PWY-5416
